MNXR173958: branched-chain ketoacid ferredoxin reductase

Reaction: 2-methylpropanoyl-CoA + CO2 + Reduced-ferredoxins = Oxidized-ferredoxins + CoA + 3-methyl-2-oxobutanoate
Not balanced or not checked.
Compounds:
- 2-methylpropanoyl-CoA (MNXM1104531; chebi:57338), C25H38N7O17P3S, charge -4, SMILES CC(C)C(=O)SCCNC(=O)CCNC(=O)[C@H](O)C(C)(C)COP(=O)([O-])OP(=O)([O-])OC[C@H]1O[C@@H](N2C=NC3=C2N=CN=C3N)[C@H](O)[C@@H]1OP(=O)([O-])[O-]
- CO2 (MNXM13; chebi:16526), CO2, charge 0, SMILES O=C=O
- Reduced-ferredoxins (MNXM681091; seedM:cpd28082), Fe2S2*8, charge 5, SMILES [*][*][Fe+2]1([*][*])S[Fe+3]([*][*])([*][*])S1
- Oxidized-ferredoxins (MNXM588581; seedM:cpd27757), Fe2S2*8, charge 6, SMILES [*][*][Fe+3]1([*][*])S[Fe+3]([*][*])([*][*])S1
- CoA (MNXM727276; chebi:57287), C21H32N7O16P3S, charge -4, SMILES CC(C)(COP(=O)([O-])OP(=O)([O-])OC[C@H]1O[C@@H](N2C=NC3=C2N=CN=C3N)[C@H](O)[C@@H]1OP(=O)([O-])[O-])[C@@H](O)C(=O)NCCC(=O)NCCS
- 3-methyl-2-oxobutanoate (MNXM732866; chebi:11851), C5H7O3, charge -1, SMILES CC(C)C(=O)C(=O)[O-]
EC numbers: 1.2.7.7 (3-methyl-2-oxobutanoate dehydrogenase (ferredoxin))

The same reaction in each source database:
- ModelSEED rxn17212 (branched-chain ketoacid ferredoxin reductase; 1.2.7.7-RXN.c; 2-ketoisovalerate ferredoxin reductase; 2-oxoisovalerate ferredoxin reductase; 3-methyl-2-oxobutanoate dehydrogenase (ferredoxin); 3-methyl-2-oxobutanoate synthase (ferredoxin); 3-methyl-2-oxobutanoate:ferredoxin oxidoreductase (decarboxylating, CoA-2-methylpropanoylating); VOR; branched-chain oxo acid ferredoxin reductase; keto-valine-ferredoxin oxidoreductase; ketoisovalerate ferredoxin reductase): CoA + 3-Methyl-2-oxobutanoate + Oxidized-ferredoxins = CO2 + H+ + Isobutyryl-CoA + Reduced-ferredoxins
